Target: IHO1
Organism: Homo sapiens
Identifier: Q8IYA8
Protein name: Interactor of HORMAD1 protein 1

Regulation collected from pathway and interaction resources:
1. BIRC6+RPS27A complex activates IHO1 [SIGNOR; PMID 34199813]
2. BIRC6+UBA52 complex activates IHO1 [SIGNOR; PMID 34199813]
3. BIRC6+UBB complex activates IHO1 [SIGNOR; PMID 34199813]
4. BIRC6+UBC complex activates IHO1 [SIGNOR; PMID 34199813]
5. RPS27A+UBE2A complex activates IHO1 [SIGNOR; PMID 34199813]
6. RPS27A+UBE2B complex activates IHO1 [SIGNOR; PMID 34199813]
7. RPS27A+UBE2C complex activates IHO1 [SIGNOR; PMID 34199813]
8. RPS27A+UBE2D1 complex activates IHO1 [SIGNOR; PMID 34199813]
9. RPS27A+UBE2D2 complex activates IHO1 [SIGNOR; PMID 34199813]
10. RPS27A+UBE2D3 complex activates IHO1 [SIGNOR; PMID 34199813]
11. RPS27A+UBE2D4 complex activates IHO1 [SIGNOR; PMID 34199813]
12. RPS27A+UBE2E1 complex activates IHO1 [SIGNOR; PMID 34199813]
13. RPS27A+UBE2E2 complex activates IHO1 [SIGNOR; PMID 34199813]
14. RPS27A+UBE2E3 complex activates IHO1 [SIGNOR; PMID 34199813]
15. RPS27A+UBE2G1 complex activates IHO1 [SIGNOR; PMID 34199813]
16. RPS27A+UBE2G2 complex activates IHO1 [SIGNOR; PMID 34199813]
17. RPS27A+UBE2H complex activates IHO1 [SIGNOR; PMID 34199813]
18. RPS27A+UBE2I complex activates IHO1 [SIGNOR; PMID 34199813]
19. RPS27A+UBE2J1 complex activates IHO1 [SIGNOR; PMID 34199813]
20. RPS27A+UBE2J2 complex activates IHO1 [SIGNOR; PMID 34199813]
21. RPS27A+UBE2K complex activates IHO1 [SIGNOR; PMID 34199813]
22. RPS27A+UBE2L3 complex activates IHO1 [SIGNOR; PMID 34199813]
23. RPS27A+UBE2L5 complex activates IHO1 [SIGNOR; PMID 34199813]
24. RPS27A+UBE2L6 complex activates IHO1 [SIGNOR; PMID 34199813]
25. RPS27A+UBE2M complex activates IHO1 [SIGNOR; PMID 34199813]
26. RPS27A+UBE2N complex activates IHO1 [SIGNOR; PMID 34199813]
27. RPS27A+UBE2NL complex activates IHO1 [SIGNOR; PMID 34199813]
28. RPS27A+UBE2Q1 complex activates IHO1 [SIGNOR; PMID 34199813]
29. RPS27A+UBE2Q2 complex activates IHO1 [SIGNOR; PMID 34199813]
30. RPS27A+UBE2R2 complex activates IHO1 [SIGNOR; PMID 34199813]
31. RPS27A+UBE2S complex activates IHO1 [SIGNOR; PMID 34199813]
32. RPS27A+UBE2T complex activates IHO1 [SIGNOR; PMID 34199813]
33. RPS27A+UBE2U complex activates IHO1 [SIGNOR; PMID 34199813]
34. RPS27A+UBE2V1 complex activates IHO1 [SIGNOR; PMID 34199813]
35. RPS27A+UBE2V2 complex activates IHO1 [SIGNOR; PMID 34199813]
36. RPS27A+UBE2W complex activates IHO1 [SIGNOR; PMID 34199813]
37. RPS27A+UBE2Z complex activates IHO1 [SIGNOR; PMID 34199813]
38. UBA52+UBE2A complex activates IHO1 [SIGNOR; PMID 34199813]
39. UBA52+UBE2B complex activates IHO1 [SIGNOR; PMID 34199813]
40. UBA52+UBE2C complex activates IHO1 [SIGNOR; PMID 34199813]
41. UBA52+UBE2D1 complex activates IHO1 [SIGNOR; PMID 34199813]
42. UBA52+UBE2D2 complex activates IHO1 [SIGNOR; PMID 34199813]
43. UBA52+UBE2D3 complex activates IHO1 [SIGNOR; PMID 34199813]
44. UBA52+UBE2D4 complex activates IHO1 [SIGNOR; PMID 34199813]
45. UBA52+UBE2E1 complex activates IHO1 [SIGNOR; PMID 34199813]
46. UBA52+UBE2E2 complex activates IHO1 [SIGNOR; PMID 34199813]
47. UBA52+UBE2E3 complex activates IHO1 [SIGNOR; PMID 34199813]
48. UBA52+UBE2G1 complex activates IHO1 [SIGNOR; PMID 34199813]
49. UBA52+UBE2G2 complex activates IHO1 [SIGNOR; PMID 34199813]
50. UBA52+UBE2H complex activates IHO1 [SIGNOR; PMID 34199813]
51. UBA52+UBE2I complex activates IHO1 [SIGNOR; PMID 34199813]
52. UBA52+UBE2J1 complex activates IHO1 [SIGNOR; PMID 34199813]
53. UBA52+UBE2J2 complex activates IHO1 [SIGNOR; PMID 34199813]
54. UBA52+UBE2K complex activates IHO1 [SIGNOR; PMID 34199813]
55. UBA52+UBE2L3 complex activates IHO1 [SIGNOR; PMID 34199813]
56. UBA52+UBE2L5 complex activates IHO1 [SIGNOR; PMID 34199813]
57. UBA52+UBE2L6 complex activates IHO1 [SIGNOR; PMID 34199813]
58. UBA52+UBE2M complex activates IHO1 [SIGNOR; PMID 34199813]
59. UBA52+UBE2N complex activates IHO1 [SIGNOR; PMID 34199813]
60. UBA52+UBE2NL complex activates IHO1 [SIGNOR; PMID 34199813]
61. UBA52+UBE2Q1 complex activates IHO1 [SIGNOR; PMID 34199813]
62. UBA52+UBE2Q2 complex activates IHO1 [SIGNOR; PMID 34199813]
63. UBA52+UBE2R2 complex activates IHO1 [SIGNOR; PMID 34199813]
64. UBA52+UBE2S complex activates IHO1 [SIGNOR; PMID 34199813]
65. UBA52+UBE2T complex activates IHO1 [SIGNOR; PMID 34199813]
66. UBA52+UBE2U complex activates IHO1 [SIGNOR; PMID 34199813]
67. UBA52+UBE2V1 complex activates IHO1 [SIGNOR; PMID 34199813]
68. UBA52+UBE2V2 complex activates IHO1 [SIGNOR; PMID 34199813]
69. UBA52+UBE2W complex activates IHO1 [SIGNOR; PMID 34199813]
70. UBA52+UBE2Z complex activates IHO1 [SIGNOR; PMID 34199813]
71. UBB+UBE2A complex activates IHO1 [SIGNOR; PMID 34199813]
72. UBB+UBE2B complex activates IHO1 [SIGNOR; PMID 34199813]
73. UBB+UBE2C complex activates IHO1 [SIGNOR; PMID 34199813]
74. UBB+UBE2D1 complex activates IHO1 [SIGNOR; PMID 34199813]
75. UBB+UBE2D2 complex activates IHO1 [SIGNOR; PMID 34199813]
76. UBB+UBE2D3 complex activates IHO1 [SIGNOR; PMID 34199813]
77. UBB+UBE2D4 complex activates IHO1 [SIGNOR; PMID 34199813]
78. UBB+UBE2E1 complex activates IHO1 [SIGNOR; PMID 34199813]
79. UBB+UBE2E2 complex activates IHO1 [SIGNOR; PMID 34199813]
80. UBB+UBE2E3 complex activates IHO1 [SIGNOR; PMID 34199813]
81. UBB+UBE2G1 complex activates IHO1 [SIGNOR; PMID 34199813]
82. UBB+UBE2G2 complex activates IHO1 [SIGNOR; PMID 34199813]
83. UBB+UBE2H complex activates IHO1 [SIGNOR; PMID 34199813]
84. UBB+UBE2I complex activates IHO1 [SIGNOR; PMID 34199813]
85. UBB+UBE2J1 complex activates IHO1 [SIGNOR; PMID 34199813]
86. UBB+UBE2J2 complex activates IHO1 [SIGNOR; PMID 34199813]
87. UBB+UBE2K complex activates IHO1 [SIGNOR; PMID 34199813]
88. UBB+UBE2L3 complex activates IHO1 [SIGNOR; PMID 34199813]
89. UBB+UBE2L5 complex activates IHO1 [SIGNOR; PMID 34199813]
90. UBB+UBE2L6 complex activates IHO1 [SIGNOR; PMID 34199813]
91. UBB+UBE2M complex activates IHO1 [SIGNOR; PMID 34199813]
92. UBB+UBE2N complex activates IHO1 [SIGNOR; PMID 34199813]
93. UBB+UBE2NL complex activates IHO1 [SIGNOR; PMID 34199813]
94. UBB+UBE2Q1 complex activates IHO1 [SIGNOR; PMID 34199813]
95. UBB+UBE2Q2 complex activates IHO1 [SIGNOR; PMID 34199813]
96. UBB+UBE2R2 complex activates IHO1 [SIGNOR; PMID 34199813]
97. UBB+UBE2S complex activates IHO1 [SIGNOR; PMID 34199813]
98. UBB+UBE2T complex activates IHO1 [SIGNOR; PMID 34199813]
99. UBB+UBE2U complex activates IHO1 [SIGNOR; PMID 34199813]
100. UBB+UBE2V1 complex activates IHO1 [SIGNOR; PMID 34199813]
101. UBB+UBE2V2 complex activates IHO1 [SIGNOR; PMID 34199813]
102. UBB+UBE2W complex activates IHO1 [SIGNOR; PMID 34199813]
103. UBB+UBE2Z complex activates IHO1 [SIGNOR; PMID 34199813]
104. UBC+UBE2A complex activates IHO1 [SIGNOR; PMID 34199813]
105. UBC+UBE2B complex activates IHO1 [SIGNOR; PMID 34199813]
106. UBC+UBE2C complex activates IHO1 [SIGNOR; PMID 34199813]
107. UBC+UBE2D1 complex activates IHO1 [SIGNOR; PMID 34199813]
108. UBC+UBE2D2 complex activates IHO1 [SIGNOR; PMID 34199813]
109. UBC+UBE2D3 complex activates IHO1 [SIGNOR; PMID 34199813]
110. UBC+UBE2D4 complex activates IHO1 [SIGNOR; PMID 34199813]
111. UBC+UBE2E1 complex activates IHO1 [SIGNOR; PMID 34199813]
112. UBC+UBE2E2 complex activates IHO1 [SIGNOR; PMID 34199813]
113. UBC+UBE2E3 complex activates IHO1 [SIGNOR; PMID 34199813]
114. UBC+UBE2G1 complex activates IHO1 [SIGNOR; PMID 34199813]
115. UBC+UBE2G2 complex activates IHO1 [SIGNOR; PMID 34199813]
116. UBC+UBE2H complex activates IHO1 [SIGNOR; PMID 34199813]
117. UBC+UBE2I complex activates IHO1 [SIGNOR; PMID 34199813]
118. UBC+UBE2J1 complex activates IHO1 [SIGNOR; PMID 34199813]
119. UBC+UBE2J2 complex activates IHO1 [SIGNOR; PMID 34199813]
120. UBC+UBE2K complex activates IHO1 [SIGNOR; PMID 34199813]
121. UBC+UBE2L3 complex activates IHO1 [SIGNOR; PMID 34199813]
122. UBC+UBE2L5 complex activates IHO1 [SIGNOR; PMID 34199813]
123. UBC+UBE2L6 complex activates IHO1 [SIGNOR; PMID 34199813]
124. UBC+UBE2M complex activates IHO1 [SIGNOR; PMID 34199813]
125. UBC+UBE2N complex activates IHO1 [SIGNOR; PMID 34199813]
126. UBC+UBE2NL complex activates IHO1 [SIGNOR; PMID 34199813]
127. UBC+UBE2Q1 complex activates IHO1 [SIGNOR; PMID 34199813]
128. UBC+UBE2Q2 complex activates IHO1 [SIGNOR; PMID 34199813]
129. UBC+UBE2R2 complex activates IHO1 [SIGNOR; PMID 34199813]
130. UBC+UBE2S complex activates IHO1 [SIGNOR; PMID 34199813]
131. UBC+UBE2T complex activates IHO1 [SIGNOR; PMID 34199813]
132. UBC+UBE2U complex activates IHO1 [SIGNOR; PMID 34199813]
133. UBC+UBE2V1 complex activates IHO1 [SIGNOR; PMID 34199813]
134. UBC+UBE2V2 complex activates IHO1 [SIGNOR; PMID 34199813]
135. UBC+UBE2W complex activates IHO1 [SIGNOR; PMID 34199813]
136. UBC+UBE2Z complex activates IHO1 [SIGNOR; PMID 34199813]
137. Binding partners, no direction known: ABI2 [HuRI, IntAct; PMID 21516116, 25416956, 29892012]; AIRIM [HuRI, IntAct; PMID 25416956, 32296183]; CDC23 [HuRI, IntAct; PMID 25416956, 32296183]; DYNLL1 [HuRI, IntAct; PMID 25416956, 32296183]; FKBP6 [HINT, IntAct; PMID 25910212, 25416956, 29892012, 31515488]; GYS1 [HuRI, IntAct; PMID 25416956, 32296183]; KANK2 [HuRI, IntAct; PMID 25416956, 32296183]; NGB [HuRI, IntAct; PMID 25416956, 32296183]; RAD51D [HINT, HuRI, IntAct; PMID 25910212, 32296183]; TTC19 [HuRI, IntAct; PMID 25416956, 32296183]; USP20 [HuRI, IntAct; PMID 25416956, 32296183]

Intercellular roles and location: intracellular